Text mining of the figure suggests these Homo sapiens genes: KEAP1, BAX, CAT

Caption: Mechanisms of Quercetin-Mediated Neurogenesis. (a) Chemical structure of quercetin. (b) Mechanistic illustration of the neurodevelopment pathways of quercetin. Quercetin reduces oxidative stress both by directly scavenging ROS and activating the Kelch-like ECH-associated protein 1-Nrf2 pathway, which enhances the expression of antioxidant enzymes such as SOD, catalase, and GSH. This polyphenol also exhibits anti-inflammatory effects by inhibiting NF-κB activation, thereby decreasing the production of pro-inflammatory cytokines such as TNF-α and IL-6. In the mitochondria, quercetin modulates the Bax/Bcl-2 ratio, preventing cytochrome c release and inhibiting apoptosis. These combined effects contribute to the normalisation of neuronal migration, restoration of the external granular layer, and the promotion of anti-inflammatory and neuroprotective outcomes. Illustration by BioRender. Bcl-2: B-cell leukaemia/lymphoma 2, GSH: Glutathione; IL: Interleukin, NF-κB: Nuclear factor kappa-light-chain-enhancer of activated B cells, Nrf2: Nuclear factor erythroid 2-related factor 2, ROS: Reactive oxygen species, SOD: Superoxide dismutase, TNF: Tumour necrosis factor
Paper: The effect of maternal polyphenol intake on foetal neurodevelopment in rodent models: a narrative review. Kyungseo Won, et al. J Nutr Sci. 2026;15(NA). PMC13126073, F3
Pathway figure: Quercetin-Mediated Neurogenesis
